# RNF31
Organism: Homo sapiens
Modification: ubiquitination
Protein name: E3 ubiquitin-protein ligase RNF31

Substrates and sites (the sources may list a subunit or partner of the modifying enzyme):
GLYR1: Lys338 [SIGNOR; PMID 25278611]; Lys495 [SIGNOR; PMID 25278611]; Lys505 [SIGNOR; PMID 25278611]; Lys535 [SIGNOR; PMID 25278611]